Curated chemical-gene interactions, Comparative Toxicogenomics Database
Organism: Mus musculus

The compound results in increased expression of protein:
- Ptgs2 (PMID 16116226)

Interactions in context:
- CD36 protein affects the susceptibility to the compound analog (PMID 15690042)

Effects on cell and tissue processes:
- the compound results in increased inflammatory response, in Lung (PMID 30965051)
- sulforaphane inhibits the reaction [the compound results in increased inflammatory response], in Lung (PMID 30965051)
- tin protoporphyrin IX inhibits the reaction [sulforaphane inhibits the reaction [the compound results in increased inflammatory response]], in Lung (PMID 30965051)
- the compound results in increased leukocyte migration involved in inflammatory response, in Lung (PMID 30965051)
- sulforaphane inhibits the reaction [the compound results in increased leukocyte migration involved in inflammatory response], in Lung (PMID 30965051)
- tin protoporphyrin IX inhibits the reaction [sulforaphane inhibits the reaction [the compound results in increased leukocyte migration involved in inflammatory response]], in Lung (PMID 30965051)

Compound: macrophage stimulatory lipopeptide 2 (MeSH C106335)
